RHEA:56016: N(4)-{alpha-D-Man-(1->2)-alpha-D-Man-(1->3)-[alpha-D-Man-(1->2)-alpha-D-Man-(1->3)-[alpha-D-Man-(1->2)-alpha-D-Man-(1->6)]-alpha-D-Man-(1->6)]-beta-D-Man-(1->4)-beta-D-GlaNAc-(1->4)-beta-D-GlcNAc}-L-asparaginyl-[protein] (N-glucan mannose isomer 8A1,2,3B1,2) + H2O = N(4)-(alpha-D-Man-(1->2)-alpha-D-Man-(1->3)-[alpha-D-Man-(1->2)-alpha-D-Man-(1->3)-[alpha-D-Man-(1->6)]-alpha-D-Man-(1->6)]-beta-D-Man-(1->4)-beta-D-GlcNAc-(1->4)-beta-D-GlcNAc)-L-asparaginyl-[protein] (N-glucan mannose isomer 7A1,2,3B2) + beta-D-mannose

Participants:
- N(4)-{alpha-D-Man-(1->2)-alpha-D-Man-(1->3)-[alpha-D-Man-(1->2)-alpha-D-Man-(1->3)-[alpha-D-Man-(1->2)-alpha-D-Man-(1->6)]-alpha-D-Man-(1->6)]-beta-D-Man-(1->4)-beta-D-GlaNAc-(1->4)-beta-D-GlcNAc}-L-asparaginyl-[protein] (N-glucan mannose isomer 8A1,2,3B1,2): GENERIC:14011; reactive part N-{alpha-D-Man-(1->2)-alpha-D-Man-(1->3)-[alpha-D-Man-(1->2)-alpha-D-Man-(1->3)-[alpha-D-Man-(1->2)-alpha-D-Man-(1->6)]-alpha-D-Man-(1->6)]-beta-D-Man-(1->4)-beta-D-GlcNAc-(1->4)-beta-D-GlcNAc}-Asn residue (CHEBI:60627)
- H2O [water]: CHEBI:15377; formula H2O, charge 0; SMILES O
- N(4)-(alpha-D-Man-(1->2)-alpha-D-Man-(1->3)-[alpha-D-Man-(1->2)-alpha-D-Man-(1->3)-[alpha-D-Man-(1->6)]-alpha-D-Man-(1->6)]-beta-D-Man-(1->4)-beta-D-GlcNAc-(1->4)-beta-D-GlcNAc)-L-asparaginyl-[protein] (N-glucan mannose isomer 7A1,2,3B2): GENERIC:14360; reactive part N(4)-(alpha-D-Man-(1->2)-alpha-D-Man-(1->3)-[alpha-D-Man-(1->2)-alpha-D-Man-(1->3)-[alpha-D-Man-(1->6)]-alpha-D-Man-(1->6)]-beta-D-Man-(1->4)-beta-D-GlcNAc-(1->4)-beta-D-GlcNAc)-L-Asn residue (CHEBI:139497)
- beta-D-mannose [β-D-mannose]: CHEBI:28563; formula C6H12O6, charge 0; SMILES OC[C@H]1O[C@@H](O)[C@@H](O)[C@@H](O)[C@@H]1O
Reaction SMILES (left to right): *N[C@@H](CC(=O)N[C@@H]1O[C@H](CO)[C@@H](O[C@@H]2O[C@H](CO)[C@@H](O[C@@H]3O[C@H](CO[C@H]4O[C@H](CO[C@H]5O[C@H](CO)[C@@H](O)[C@H](O)[C@@H]5O[C@H]5O[C@H](CO)[C@@H](O)[C@H](O)[C@@H]5O)[C@@H](O)[C@H](O[C@H]5O[C@H](CO)[C@@H](O)[C@H](O)[C@@H]5O[C@H]5O[C@H](CO)[C@@H](O)[C@H](O)[C@@H]5O)[C@@H]4O)[C@@H](O)[C@H](O[C@H]4O[C@H](CO)[C@@H](O)[C@H](O)[C@@H]4O[C@H]4O[C@H](CO)[C@@H](O)[C@H](O)[C@@H]4O)[C@@H]3O)[C@H](O)[C@H]2NC(C)=O)[C@H](O)[C@H]1NC(C)=O)C(*)=O.[H]O[H]>>*N[C@@H](CC(=O)N[C@@H]1O[C@H](CO)[C@@H](O[C@@H]2O[C@H](CO)[C@@H](O[C@@H]3O[C@H](CO[C@H]4O[C@H](CO[C@H]5O[C@H](CO)[C@@H](O)[C@H](O)[C@@H]5O)[C@@H](O)[C@H](O[C@H]5O[C@H](CO)[C@@H](O)[C@H](O)[C@@H]5O[C@H]5O[C@H](CO)[C@@H](O)[C@H](O)[C@@H]5O)[C@@H]4O)[C@@H](O)[C@H](O[C@H]4O[C@H](CO)[C@@H](O)[C@H](O)[C@@H]4O[C@H]4O[C@H](CO)[C@@H](O)[C@H](O)[C@@H]4O)[C@@H]3O)[C@H](O)[C@H]2NC(C)=O)[C@H](O)[C@H]1NC(C)=O)C(*)=O.OC[C@H]1O[C@@H](O)[C@@H](O)[C@@H](O)[C@@H]1O
Status: approved, chemically balanced.
Cross-references: MetaCyc RXN-18919
Comment: RHEA:56016 part-of RHEA:56008

Literature: PMID:9592125, PMID:10915796, PMID:9719679, PMID:19181540, PMID:500665, PMID:7061502, PMID:7588811
